# Bleekerine
KEGG compound C09046

Properties:
  Formula: C23H24N2O5
  Exact mass: 408.1685
  Mol weight: 408.45

Classification:
  Phytochemical compounds > Alkaloids > Alkaloids derived from tryptophan and anthranilic acid > Indole alkaloids

Cross-references:
  CAS: 41758-43-4
  PubChem: 11238
  NIKKAJI: J39.268E
